Inhibition of IGF-I signaling is involved in neuronal death after H2O2
Neuronal Death by Oxidative Stress Involves Activation of FOXO3 through a Two-Arm Pathway That Activates Stress Kinases and Attenuates Insulin-like Growth Factor I Signaling. David Dávila, et al. Mol Biol Cell. 2008 May;19(5):2014-2025. PMC2366852, F7

Inhibition of IGF-I signaling is involved in neuronal death after H2O2. A competitive interplay between AKT and JNK in regulating FOXO3 activity dictates the neuronal response to an abrupt rise in ROS elicited by H2O2. Cytotoxic levels of H2O2 sequentially activate two independent pathways. A rapid route (1) includes activation of p38 MAPK to inhibit IGF-I signaling by interfering IGF-I receptor/IRS-1 interactions through phosphorylation of serine residues in IRS-1. This leads to abrogation of AKT inhibition of FOXO. A delayed route (2) recruits JNK2 to activate FOXO. Activation of the p38 MAPK pathway is essential because JNK is unable to activate FOXO if AKT is active. Conversely, once JNK activates FOXO, it becomes refractory to inactivation by AKT. The different inhibitory drugs and stimulatory and inhibitory DNA constructs used in this study are indicated.

Automatic matches of the figure's words to Homo sapiens gene names (unchecked): IGF1, IRS1, PIK3CA, PIK3CB, PIK3CD, PIK3CG, PIK3R3, PIK3R4, PIK3R5, PIK3R6, PIK3R1, PIK3R2, ARHGEF7, CBFA2T2, PPP1R13B, PPP1R12C, CUX1, SART3, MAPK1, MAPK3, MAPK11, MAPK12, MAPK13, MAPK14, MAPK8, MAPK9, MAPK10, CRK, AIMP2, GRAP2, AHSA1, POLDIP2, MAP3K1, AKT1, AKT2, AKT3, FOXO3
